A biosynthetic gene cluster
Organism: Listeria monocytogenes SLCC2540 (NCBI taxon 879089)
Biosynthetic class: ribosomal, RiPP (RiPP type Glycocin)
Locus: NC_018586.1, positions 2790122-2798888. Evidence linking the locus to the compound: Heterologous expression
Annotation: completeness complete, quality questionable.

Genes, in cluster order
- LMOSLCC2540_RS13880 (WP_014929838.1; 172 aa, - strand): thioredoxin family protein
- LMOSLCC2540_RS13885 (WP_014929839.1; 132 aa, - strand): thioredoxin family protein
- LMOSLCC2540_RS13890 (WP_014929840.1; 646 aa, - strand): ATP-binding cassette domain-containing protein
- LMOSLCC2540_RS13895 (WP_014929841.1; 704 aa, - strand): ABC transporter transmembrane domain-containing protein. predicted role: transport; domains Peptidase_C39
- LMOSLCC2540_RS13900 (WP_014929842.1; 466 aa, - strand): glycosyltransferase. predicted role: biosynthetic, additional; domains Glycos_transf_2; EC 2.4.-.-
- LMOSLCC2540_RS13905 (WP_041176876.1; 73 aa, - strand): hypothetical protein
- LMOSLCC2540_RS13910 (WP_014929844.1; 248 aa, - strand): AraC family transcriptional regulator. predicted role: regulatory
- LMOSLCC2540_RS13915 (WP_003722052.1; 109 aa, - strand): cyclic-di-AMP receptor

References: PMID 30183259

This cluster makes listeriocytocin (MIBiG BGC0001864).

Compounds
- listeriocytocin: structure evidence: Mass spectrometry